HEXB (Homo sapiens): relations recorded in Comparative Toxicogenomics Database
This database curates links between chemicals and genes. Its gene-to-gene pairs are inferred by rule, often only because both genes are linked to the same chemical, so the cited papers may not show a direct effect.

HEXB has its expression controlled by FGF2 [PMID 37664457]; INS [PMID 28628672].
HEXB has its state changed by ABCB1 [PMID 15112361, 31672514]; MRGPRX2 [PMID 32871113]; SLC22A1 [PMID 24947867, 31672514]; SLCO1A2 [PMID 24947867, 31672514]; SLCO1B1 [PMID 24947867, 31672514]; SLCO1B3 [PMID 24947867, 31672514]; SLCO2A1 [PMID 24947867, 31672514]; SLCO2B1 [PMID 24947867, 31672514]; SLCO5A1 [PMID 24947867, 31672514].
HEXB is affected by 17beta-hydroxy-17-methylestra-4,9,11-trien-3-one [PMID 17010196]; 2,4,6-tribromophenol [PMID 31675489]; 3-isobutyl-1-methyl-7H-xanthine [PMID 28628672]; 4,4'-sulfonyldiphenol [PMID 28628672, 31945527]; 5-aza-2'-deoxycytidine [PMID 23300844]; Bisphenol B [PMID 34186270]; Ioversol [PMID 34774977]; Lactic Acid [PMID 30851411]; N-methyl-4-phenylpyridinium [PMID 24810058]; N-methylnicotinate [PMID 34774977]; Resveratrol [PMID 24832111]; Yessotoxin [PMID 30679557]; acrolein [PMID 32699268]; alpha-pinene [PMID 32699268]; amiodarone [PMID 25881747]; atracurium [PMID 19758318]; atrazine [PMID 22378314]; beauvericin [PMID 32407736]; benzo[a]pyrene [PMID 22228805, 22316170]; bis(2-ethylhexyl) phthalate [PMID 20082445]; bisphenol A [PMID 20499049, 22446810, 31601247, 31675489, 34186270, 35999755 and 1 more]; bisphenol F [PMID 28628672, 34186270]; cadmium atom [PMID 24376830]; carbamazepine [PMID 25979313]; cisplatin [PMID 23300844, 27594783].
HEXB is affected by cyclosporin A [PMID 25562108]; deguelin [PMID 33512557]; dexamethasone [PMID 28628672]; dextromethorphan [PMID 32871113]; dicrotophos [PMID 28302478]; doxorubicin [PMID 29803840]; enniatin [PMID 32407736]; entinostat [PMID 27188386]; gamma-linolenic acid [PMID 20664735]; indometacin [PMID 28628672]; iodixanol [PMID 34774977]; iohexol [PMID 34774977]; ionomycin [PMID 14499669, 19758318]; iopromide [PMID 34774977]; ivermectin [PMID 32959892]; ozone [PMID 32699268]; p-Methoxy-N-methylphenethylamine [PMID 34774977]; paracetamol [PMID 22230336, 33387578]; picoxystrobin [PMID 33512557]; pyrimethamine; pyrimidifen [PMID 33512557]; quercetin [PMID 21632981, 31672514]; rotenone [PMID 28374803, 29955902, 33512557]; sunitinib [PMID 31533062]; valproic acid [PMID 17292431, 19101580, 23179753, 25979313, 27188386, 28001369 and 1 more].
HEXB is affected by vecuronium bromide [PMID 19758318]; volatile organic compound [PMID 32699268].
HEXB is in a complex with HEXA [PMID 6458607, 11707436, 14681455, 16698036, 25645918].